Increase, Ecdysone receptor hyperactivation
Key event 103, AOP-Wiki

Level of organisation: Molecular
Cell type: eukaryotic cell
Component: process ecdysone receptor-mediated signaling pathway (GO:0035076), object ecdysone receptor holocomplex (GO:0008230), action increased
Downstream events: Increase, Nuclear receptor E75b gene expression; Increase, Mis-timed ecdysone receptor-responsive nuclear receptor cascade

Part of:
- Ecdysone receptor agonism leading to mortality via suppression of Ftz-f1 (AOP 4, as molecular initiating event)
- Ecdysone receptor hyperactivation leading to mortality via mis-timed activation of nuclear receptor cascade (AOP 342, as molecular initiating event)